rose anthocyanin biosynthesis I (via cyanidin 5-O-β-D-glucoside)

Organism: Arabidopsis thaliana
Source: AraCyc 15.0

Reaction steps:
1. UDP-α-D-glucose + cyanidin => H+ + cyanidin 5-O-β-D-glucoside + UDP (EC 2.4.1; RXN-8005)
   no enzyme is linked to this step in the database
2. cyanidin 5-O-β-D-glucoside + UDP-α-D-glucose => cyanidin 3,5-di-O-β-D-glucoside + UDP (EC 2.4.1; RXN-8006)
   no enzyme is linked to this step in the database

Identifier: PWY-5160
Pathway class: Anthocyanin Biosynthesis
Part of: superpathway of anthocyanin biosynthesis (from cyanidin and cyanidin 3-O-glucoside)
Linked pathways: cyanidin -> anthocyanin biosynthesis
Evidence: author statement, computational
References: PMID 11960739, 15944692

Summary:
Supporting evidence for this pathway in Arabidopsis thaliana col: Enzyme(s) that catalyzes one or more of the key reactions in this pathway were predicted in Arabidopsis thaliana col. However, there is some evidence in the literature that this pathway is specialized to species that do not include Arabidopsis thaliana col. 

Summary from MetaCyc:

General Background

The common anthocyanins found in roses are based on the simple structure of cyanidin 3,5-diglucoside. This anthocyanin is obviously potent enough to provide the wide spectrum of colors found in roses. Like the anthocyanidin 3-glucoside in other plants (compare anthocyanin biosynthesis, anthocyanin biosynthesis (delphinidin 3-O-glucoside); see also rose anthocyanin biosynthesis II (via cyanidin 3-O-β-D-glucoside)) the anthocyanidin 3,5-diglucoside constitutes the first stable anthocyanin in roses and contributes to its solubility in the vacuole [PMID 11960739]. The pathway described here is unique to the rose family.

About This Pathway

The formation of cyanidin 3,5-diglucoside in roses is catalyzed by a distinctive enzyme that is able to glucosylate both the flavonoid A-ring 5-O-position and the 3-O-position of the flavonoid C-ring. In contrast to the two single glucosyltransferases involved in the generation of anthocyanin 3,5-diglucoside in other plants this enzyme possesses both catalytic activities and also changes the order of glucosylation [PMID 15944692]. The first intermediate in this pathway is the unstable anthocyanidin-5-O-glucoside which is subsequently further glucosylated to form the stable cyanidin 3,5-diglucoside.

So far the enzyme catalyzing this reaction sequence has not been found in other plants and molecular phylogenetic analysis indicates a significant difference to other anthocyanidin 3- and 5-O-glucosylatransferase subfamily members. It has been proposed that the anthocyanidin 5,3-O-glucosyltransferase encoded by the gene GT1 evolved independently of the typical enzymes involved in anthocyanin pigment metabolism [PMID 15944692].
